conserved mitochondrial YihA GTPase MRX8 required for de novo Cox1 synthesis
GO-CAM causal activity model. Organism: Saccharomyces cerevisiae S288C.

Activities:
1. guanyl nucleotide binding, enabled by MRX8 [PMID 34432493]
   occurs in: matrix side of mitochondrial inner membrane [PMID 34432493]
   part of: mitochondrial translational initiation (part of mitochondrial translational elongation) [PMID 34432493]

Gene products: MRX8